Organism: Escherichia coli K-12 MG1655
EC: 2.3.1.180
Location: Cytoplasm
General function: Involved in 3-oxoacyl-[acyl-carrier-protein] synthase activity
Specific function: Catalyzes the condensation reaction of fatty acid synthesis by the addition to an acyl acceptor of two carbons from malonyl-ACP. Catalyzes the first condensation reaction which initiates fatty acid synthesis and may therefore play a role in governing the total rate of fatty acid production. Possesses both acetoacetyl-ACP synthase and acetyl transacylase activities. Has some substrate specificity for acetyl-CoA. Its substrate specificity determines the biosynthesis of straight-chain of fatty acids instead of branched-chain

Reactions
Acetyl-CoA + Acyl-carrier protein <=> Coenzyme A + Acetyl-[acyl-carrier protein]
Acetyl-[acyl-carrier protein] + Malonyl-[acyl-carrier protein] <=> Acetoacetyl-[acp] + Carbon dioxide + Acyl-carrier protein
Acetyl-CoA + Malonyl-[acyl-carrier protein] <=> Acetoacetyl-[acp] + Coenzyme A + Carbon dioxide
a malonyl-[acp] + Hydrogen ion + Acetyl-CoA => Carbon dioxide + Coenzyme A + acetoacetyl-[acp]
Acetyl-CoA + a holo-[acyl-carrier protein] => Coenzyme A + an acetyl-[acp]
acyl carrier protein + Acetyl-CoA <=> Acetyl-ACP + Coenzyme A
Acetyl-CoA + Hydrogen ion + Malonyl-[acyl-carrier protein] => Acetoacetyl-ACP + Carbon dioxide + Coenzyme A
Hydrogen ion + Malonyl-[acyl-carrier protein] + malonyl-CoA methyl ester => Carbon dioxide + Coenzyme A + 3 -Oxo-glutaryl-[acyl-carrier protein] methyl ester

Metabolites
Acetyl-CoA; Carbon dioxide; Coenzyme A; Heptadecenoic acid; Hydrogen ion; Margaric acid

Gene Ontology
Function: 3-oxoacyl-[acyl-carrier-protein] synthase activity; acyltransferase activity; catalytic activity; fatty acid synthase activity; transferase activity; transferase activity, transferring acyl groups; transferase activity, transferring acyl groups other than amino-acyl groups
Process: carboxylic acid metabolic process; cellular metabolic process; fatty acid biosynthetic process; fatty acid metabolic process; lipid biosynthetic process; lipid metabolic process; metabolic process; monocarboxylic acid metabolic process; organic acid metabolic process; oxoacid metabolic process; primary metabolic process

References
PMID 9278503, PMID 10673437, PMID 16738553, PMID 8631920, PMID 11375394, PMID 1339356, PMID 1447160, PMID 8905232, PMID 10593943, PMID 11243824, PMID 1551888, PMID 1314802, PMID 11078736

Protein: 3-oxoacyl-[acyl-carrier-protein] synthase 3 (fabH, b1091, UniProt P0A6R0); also called 3-oxoacyl-[acyl-carrier-protein] synthase III, Beta-ketoacyl-ACP synthase III, KAS III, EcFabH